Ortholog: sodium/potassium-transporting ATPase subunit beta
KEGG ortholog K01540
Symbol: ATP1B, CD298

## Pathways
  cGMP-PKG signaling pathway (map04022)
  cAMP signaling pathway (map04024)
  Cardiac muscle contraction (map04260)
  Adrenergic signaling in cardiomyocytes (map04261)
  Cytoskeleton in muscle cells (map04820)
  Insulin secretion (map04911)
  Thyroid hormone synthesis (map04918)
  Thyroid hormone signaling pathway (map04919)
  Aldosterone synthesis and secretion (map04925)
  Aldosterone-regulated sodium reabsorption (map04960)
  Endocrine and other factor-regulated calcium reabsorption (map04961)
  Proximal tubule bicarbonate reclamation (map04964)
  Salivary secretion (map04970)
  Gastric acid secretion (map04971)
  Pancreatic secretion (map04972)
  Carbohydrate digestion and absorption (map04973)
  Protein digestion and absorption (map04974)
  Bile secretion (map04976)
  Mineral absorption (map04978)

## Functional classification
  KEGG Orthology (KO) > Brite Hierarchies > Protein families: signaling and cellular processes > CD molecules
  CD molecules > Proteins

## Genes in model organisms
  Homo sapiens (human): ATP1B4, ATP1B1, ATP1B2, ATP1B3
  Mus musculus (house mouse): Atp1b1, Atp1b2, Atp1b3, Atp1b4
  Drosophila melanogaster (fruit fly): nrv3, nrv1, nrv2
  Caenorhabditis elegans (nematode): nkb-1, nkb-3
  Rattus norvegicus (rat): Atp1b2, Atp1b3, Atp1b1, Atp1b4
  Danio rerio (zebrafish): atp1b4, atp1b2b, atp1b3a, atp1b1a, atp1b2a, atp1b3b, atp1b1b

## Cross-references
  TC: 3.A.3.1

## References
  Malik N et al. Identification of the mammalian Na,K-ATPase 3 subunit. J Biol Chem 271:22754-8 (1996) PMID:8798450
  Lingrel JB. Na,K-ATPase: isoform structure, function, and expression. J Bioenerg Biomembr 24:263-70 (1992) PMID:1328175
